XRCC2 (Homo sapiens): relations recorded in Comparative Toxicogenomics Database
Gene-to-gene relations here were derived automatically, often by joining two papers through a shared chemical. They need not mean that one gene acts on the other.

XRCC2 has its expression controlled by BRCA1 [PMID 16417649]; TP53 [PMID 36634904].
XRCC2 is affected by 17beta-estradiol [PMID 31614463]; 2,3,7,8-tetrachlorodibenzodioxine [PMID 26159488]; 2-palmitoylglycerol [PMID 37199045]; Dasatinib [PMID 20579391]; N,N-dimethylformamide [PMID 26387567]; N-methyl-4-phenylpyridinium [PMID 24810058]; Resveratrol [PMID 19167446]; Vitamin E [PMID 19244175]; acrolein [PMID 32699268]; acrylamide [PMID 32763439]; aflatoxin B1 [PMID 22100608]; all-trans-retinoic acid [PMID 33167477]; alpha-pinene [PMID 32699268]; benzo[a]pyrene [PMID 27901495, 32234424, 33411230]; biphenyl-4-amine [PMID 24857880]; bis(2-chloroethyl) sulfide [PMID 33491125]; bisphenol A [PMID 29275510, 30352284]; bromoacetate [PMID 19753638]; calcitriol [PMID 21592394]; cannabidiol [PMID 33244087, 36519830]; cisplatin [PMID 30871063]; coumarin [PMID 35688186]; crocidolite asbestos [PMID 29523930]; cylindrospermopsin [PMID 23726867]; dihydroxyacetone [PMID 32506039].
XRCC2 is affected by dioxygen [PMID 26516004]; doxorubicin [PMID 36634904]; endosulfan [PMID 26159488, 29705383]; etoposide [PMID 16417649]; fenthion [PMID 33221015]; folic acid [PMID 21867686]; glycidyl methacrylate [PMID 36641056]; lucanthone [PMID 21148553]; myristicin [PMID 24792648]; ozone [PMID 32699268]; paracetamol [PMID 22230336, 33387578]; sodium arsenite [PMID 16014739, 34032870]; sunitinib [PMID 31533062]; temozolomide [PMID 31758290]; terbufos [PMID 33221015]; testosterone [PMID 21592394]; thiostrepton [PMID 22321511]; triclosan [PMID 30510588]; troglitazone [PMID 19631733]; urethane [PMID 28818685]; volatile organic compound [PMID 32699268].